MNXR199060: reaction in the MetaNetX namespace

Reaction: 9-Hydroxy-4-methoxypsoralen (MNXM118688) = 5,8-Dihydroxypsoralen (MNXM1556136)
Not balanced or not checked.
Compounds:
- 9-Hydroxy-4-methoxypsoralen (MNXM118688; chebi:174187), C12H8O5, charge 0, SMILES COC1=C2C=CC(=O)OC2=C(O)C2=C1C=CO2
- 5,8-Dihydroxypsoralen (MNXM1556136; keggC:C22444), C11H6O5, charge 0, SMILES O=C1C=CC2=C(O1)C(O)=C1OC=CC1=C2O

The same reaction in each source database:
- KEGG R12889: 5,8-Dihydroxypsoralen <=> 8-Hydroxybergapten
